SREBP activation and input from mTORC1 signalling
The multifaceted role of mTORC1 in the control of lipid metabolism. Stéphane J H Ricoult, et al. EMBO Rep. 2013 Mar;14(3):242-251. PMC3589096, F2

The complex steps leading to SREBP activation and input from mTORC1 signalling. (A) SREBP processing and activation is regulated by mTORC1 through S6K and lipin 1 leading to the transcriptional induction of the SREBF1 and SREBF2 genes, encoding SREBP1 and SREBP2, respectively, and genes encoding many lipogenic enzymes involved in both fatty acid and sterol synthesis. The mTORC1-mediated transcriptional activation of SREBF1 could result from either autoregulation by SREBP1 or from an unknown parallel pathway downstream from mTORC1. (B) In the presence of sterols, SREBP resides in the endoplasmic reticulum bound to SCAP and the Insig proteins. When sterols become scarce SCAP undergoes a conformational change, which releases the SCAP–SREBP complex from the Insig, allowing its transport from the endoplasmic reticulum to the Golgi apparatus through COPII vesicles. Once in the Golgi, SREBP comes into contact with two site-specific proteases. S1P cleaves the luminal loop of SREBP and S2P cleaves the amino-terminal transmembrane region of SREBP, which releases the N-terminal region of SREBP containing the DNA-binding and -transactivating domains. The NLS-containing processed form of SREBP enters the nucleus to activate transcription of genes containing SREs in their promoters. Finally, the processed form of SREBP is unstable and subject to proteasome-mediated degradation. In some settings, SREBP processing has been found to require S6K1 downstream from mTORC1 and is therefore sensitive to rapamycin. However, the nuclear shuttling of SREBP has been found to require lipin 1 downstream from mTORC1, the phosphorylation of which is largely resistant to rapamycin but sensitive to mTOR kinase domain inhibitors (). The precise molecular mechanisms by which either of these two mTORC1 targets regulates SREBP activation are unknown. COPII, coatamer protein II; Insig, insulin-induced gene; lipin 1, phosphatidate phosphatase LPIN1; mTORC1, mechanistic target of rapamycin complex 1; NLS, nuclear localization signal; S1/2P, site 1/2 protease; S6K1, ribosomal S6 kinase 1; SCAP, SREBP cleavage-activating protein; SRE, sterol response element; SREBP1/2, sterol regulatory element-binding protein 1/2.

Text mining of the figure suggests these Homo sapiens genes: SREBF1, SREBF2, SCAP
